Universal stress protein A (uspA, b3495, UniProt P0AED0)

Organism: Escherichia coli K-12 MG1655
General function: response to stress
Specific function: Required for resistance to DNA-damaging agents.

Gene Ontology
Function: cytoplasm; identical protein binding; membrane; response to stress